Organism: Mus musculus (Mouse)

Sub-pathway: CoA from (R)-pantothenate
Step 1 of 5: Pantothenate kinase 1, gene Pank1, UniProt Q8K4K6, EC 2.7.1.33
  (R)-pantothenate + ATP = (R)-4'-phosphopantothenate + ADP + H(+) [RHEA:16373] PMID:10625688, PMID:12095677, PMID:16040613, PMID:17379144, PMID:20559429, PMID:22815849
  Regulation: [Isoform 1]: Strongly inhibited by non-esterified CoA (CoASH), acetyl-CoA and malonyl-CoA (PubMed:12095677). Also inhibited by palmitoyl CoA (PubMed:12095677). Inhibited by calcium hopantenate (PubMed:17379144).
  Regulation: [Isoform 2]: Strongly inhibited by acetyl-CoA and modestly by malonyl-CoA (PubMed:10625688, PubMed:12095677, PubMed:16040613). Refractory to inhibition by both CoA and palmitoyl-CoA (PubMed:16040613). Inhibited by calcium hopantenate (PubMed:17379144).
  Location: [Isoform 1]: Nucleus. Nucleus, nucleolus. [Isoform 2]: Cytoplasm. Cytoplasmic vesicle, clathrin-coated vesicle. Recycling endosome
  Evidence for the pathway: experimental (PMID:10625688, PMID:12095677, PMID:17379144, PMID:20559429, PMID:22815849)
Step 1 of 5: Pantothenate kinase 2, mitochondrial, gene Pank2, UniProt Q7M753, EC 2.7.1.33
  (R)-pantothenate + ATP = (R)-4'-phosphopantothenate + ADP + H(+) [RHEA:16373] PMID:17379144, PMID:17825826, PMID:22815849
  Regulation: Inhibited by acetyl-CoA (PubMed:17825826). Inhibited by calcium hopantenate (PubMed:17379144). Activated by palmitoylcarnitine (PubMed:17825826).
  Location: Cytoplasm, cytosol
  Evidence for the pathway: experimental (PMID:17379144, PMID:17825826, PMID:22815849)
Step 1 of 5: Pantothenate kinase 3, gene Pank3, UniProt Q8R2W9, EC 2.7.1.33
  (R)-pantothenate + ATP = (R)-4'-phosphopantothenate + ADP + H(+) [RHEA:16373] PMID:16040613, PMID:17379144
  Regulation: Subject to allosteric regulation, exists in two distinct conformational states, a catalytically incompetent (or open) conformation stabilized by the binding of acetyl(acyl)-CoA, and a catalytically competent (or closed) conformation stabilized by ATP-binding (By similarity). Acetyl-CoA and its thioesters act as allosteric inhibitors and compete with the ATP-binding site (By similarity). Strongly inhibited by acetyl-CoA, malonyl-CoA and palmitoyl CoA and modestly inhibited by CoA (PubMed:16040613). Inhibited by calcium hopantenate (PubMed:17379144).
  Location: Cytoplasm
  Evidence for the pathway: experimental (PMID:16040613, PMID:17379144)
Step 2 of 5: Phosphopantothenate--cysteine ligase, gene Ppcs, UniProt Q8VDG5, EC 6.3.2.51
  (R)-4'-phosphopantothenate + L-cysteine + ATP => N-[(R)-4-phosphopantothenoyl]-L-cysteine + AMP + diphosphate + H(+) [RHEA:25156]
  (R)-4'-phosphopantothenate + L-cysteine + CTP => N-[(R)-4-phosphopantothenoyl]-L-cysteine + CMP + diphosphate + H(+) [RHEA:19397]
  Function: Catalyzes the second step in the biosynthesis of coenzyme A from vitamin B5, where cysteine is conjugated to 4'-phosphopantothenate to form 4-phosphopantothenoylcysteine. Has a preference for ATP over CTP as a cosubstrate.
  Evidence for the pathway: by similarity
Step 3 of 5: Phosphopantothenoylcysteine decarboxylase, gene Ppcdc, UniProt Q8BZB2, EC 4.1.1.36
  N-[(R)-4-phosphopantothenoyl]-L-cysteine + H(+) => (R)-4'-phosphopantetheine + CO2 [RHEA:16793]
  Cofactors: FMN
  Evidence for the pathway: by similarity
Step 4 of 5: Bifunctional coenzyme A synthase, gene Coasy, UniProt Q9DBL7, EC 2.7.7.3, 2.7.1.24
  (R)-4'-phosphopantetheine + ATP + H(+) => 3'-dephospho-CoA + diphosphate [RHEA:19801] PMID:11980892
  3'-dephospho-CoA + ATP => ADP + CoA + H(+) [RHEA:18245] PMID:11980892
  Location: Cytoplasm, cytosol. Mitochondrion matrix
  Evidence for the pathway: experimental (PMID:11980892)
Step 5 of 5: Bifunctional coenzyme A synthase, gene Coasy, UniProt Q9DBL7, EC 2.7.7.3, 2.7.1.24
  (R)-4'-phosphopantetheine + ATP + H(+) => 3'-dephospho-CoA + diphosphate [RHEA:19801] PMID:11980892
  3'-dephospho-CoA + ATP => ADP + CoA + H(+) [RHEA:18245] PMID:11980892
  Location: Cytoplasm, cytosol. Mitochondrion matrix
  Function: Bifunctional enzyme that catalyzes the fourth step of the coenzyme A biosynthetic pathway, the adenylation of 4'-phosphopantetheine, and the fifth step, the phosphorylation of dephospho-CoA to CoA.
  Evidence for the pathway: experimental (PMID:11980892)

Pathway: coenzyme A biosynthesis (cofactor biosynthesis) in Mus musculus (Mouse).
